HIST1H2BB: innate immunity interactions
Curated in InnateDB. Organism: Homo sapiens.

BMI1 interacts with HIST1H2BB (physical association). coimmunoprecipitation, epithelial cell, prostate gland, PMID 24457600; affinity chromatography technology, PMID 24457600
HIST1H2BB interacts with SUZ12 (physical association). anti bait coimmunoprecipitation, epithelial cell, prostate gland, PMID 24457600; affinity chromatography technology, PMID 24457600